MNXR182886: O-Acylcarnitine acylhydrolase

Reaction: (R)-carnitine + Fatty acid = O-Acylcarnitine + H2O
Not balanced or not checked.
Compounds:
- (R)-carnitine (MNXM1105737; chebi:16347), C7H15NO3, charge 0, SMILES C[N+](C)(C)C[C@H](O)CC(=O)[O-]
- Fatty acid (MNXM739622; seedM:cpd19000), CHO2*, charge 0, SMILES [*]C(=O)O[H]
- O-Acylcarnitine (MNXM727536; seedM:cpd12064), C8H14NO4*, charge 0, SMILES [*]C(=O)O[C@H](CC(=O)[O-])C[N+](C)(C)C
- H2O (WATER; mnx:WATER), H2O, charge 0, SMILES [H]O[H]

The same reaction in each source database:
- ModelSEED rxn39314 (O-Acylcarnitine acylhydrolase): H2O + O-Acylcarnitine = H+ + Carnitine + Fatty acid
